Smog GPCR signaling, epithelial tube formation (D.mel)
Organism: Drosophila melanogaster
Type: Gene Ontology causal activity model

Activities in causal order:
1. receptor ligand activity, enabled by fog [PMID 35876688]
   occurs in: extracellular region [PMID 35876688]
   part of: G protein-coupled receptor signaling pathway [PMID 35876688]
   directly positively regulates (+) step 2 (smog G protein-coupled receptor activity) [PMID 35876688]

2. G protein-coupled receptor activity, enabled by smog [PMID 35876688]
   occurs in: plasma membrane [PMID 35876688]
   part of: G protein-coupled receptor signaling pathway [PMID 35876688]
   directly positively regulates (+) step 3 (cta G protein activity) [PMID 26345366]

3. G protein activity, enabled by cta [PMID 26345366]
   occurs in: cytosol [PMID 26345366]
   part of: G protein-coupled receptor signaling pathway [PMID 26345366]
   directly positively regulates (+) step 4 (Rho1 GTPase activity) [PMID 26345366]

4. GTPase activity, enabled by Rho1 [PMID 26345366]
   occurs in: cytosol [PMID 26345366]
   part of: apical constriction [PMID 35876688]
   directly positively regulates (+) step 5 (Rok protein serine/threonine kinase activity) [PMID 26345366]

5. protein serine/threonine kinase activity, enabled by Rok [FB:FBrf0111979, PMID 10570971]
   input: sqh [PMID 35876688]
   occurs in: cytosol [PMID 35876688]
   part of: apical constriction [PMID 35876688]
   directly positively regulates (+) step 6 (sqh ATPase activator activity)

6. ATPase activator activity, enabled by sqh [FB:FBrf0252517, PMID 34856125]
   part of: apical constriction [PMID 35876688]

Gene products: Rho1, Rok, cta, fog, smog, sqh